# Docosanol Action Pathway (SMP0126047, PW127622)

Organism: Homo sapiens
Category: Metabolite Pathway / Drug Action

## Compounds and other labels in the diagram
Docosanol; Glycoprotein; Inhibition; PC(16:0/16:0); PE(18:2(9Z,12Z)/20:1(13Z)); Protein

## Description
Herpes simplex virus 1 (HSV-1) is a neurotropic virus with DNA, it causes orofacial diseases in humans. Herpes simplex virus 2 (HSV-2) primarily affects the anogenital region. Docosanol is an antiviral used as a topical cream to treat recurrent herpes simplex labialis episodes (episodes of cold sores or fever blisters). This saturated aliphatic alcohol molecule exhibits antiviral activity against some lipid-enveloped viruses. It speeds the healing of cold sores or/and fever blisters on the face and lips. The mechanism of action is to inhibit the fusion between the host cell plasma membrane and the HSV envelope. This drug prevents viral entry and subsequent viral replication. In this way, docosanol does not act directly on the virus; as such, it is unlikely it will produce drug-resistant mutants of the virus Docosanol enters the cell and is oxidized as n-docosanoic acid. This last molecule can incorporate itself in ether lipids. When the n-docosanoic acid gets incorporated in the formation of the envelope glycoprotein GP350, the upcoming viruses will not attach to the host B-lymphocyte cell, then it will not enter the cell.

## References
PMID 29126136, PMID 15571473, PMID 20210688, PMID 17016423, PMID 17139284